Sarcosinemia (SMP0000244, PW000199)

Organism: Homo sapiens
Category: Metabolite Pathway / Disease

Summary
Sarcosinemia (SAR), also known as hypersarcosinemia, sarcosine dehydrogenase complex deficiency, SARDH deficiency, SARDHD or SARD deficiency, is an autosomal recessive metabolic disorder leading to increased levels of the amino acid sarcosine in blood plasma, as well as increased levels of sarcosine excreted in urine. SAR can be caused by a mutation, either homozygous or compound heterozygous, in the SARDH gene which codes for the sarcosine dehydrogenase enzyme. This enzyme converts sarcosine to glycine, and its absence leads to an increase in the amount of sarcosine in the body. It can also potentially be caused by a lack of folate, as folate is used in the sarcosine dehydrogenase reaction, and even with a working enzyme, the lack of substrates can prevent the conversion from occurring, leading to the same effects. The condition has been associated with mental and motor retardation, visual impairment, however other cases have been detected with no mental or physical abnormalities other than increased sarcosine levels, so it is possible that the defect is benign, or that there exist some phenotypes that are more severe than others, or unknown disorders present in the cases showing symptoms. Sarcosine can be formed from a series of reactions starting with trimethylglycine. This, along with homocysteine, react using betaine-homocysteine S-methyltransferase to form L-methionine, as well as dimethylglycine. The dimethylglycine then enters the mitochondrial matrix, and interacts with dimethylglycine dehydrogenase along with a water molecule, forming formadehyde and sarcosine. Sarcosine can also be formed in a reversible reaction from S-adenosylmethionine and glycine, using glycine N-methyltransferase as the enzyme, and forming S-adenosylhomocysteine as another product. Normally, sarcosine can interact with sarcosine dehydrogenase in the mitochondria, forming both formaldehyde and glycine. However, in this disorder, the gene encoding sarcosine dehydrogenase has been mutated and the protein is not produced, preventing this reaction from occurring. This leads to an increased concentration of sarcosine, which leads to the effects of the condition.

Proteins
Glycine N-methyltransferase (GNMT, Q14749); Amine oxidase [flavin-containing] A (MAOA, P21397); Serine racemase (SRR, Q9GZT4); Phosphoserine aminotransferase (PSAT1, Q9Y617); Glycine dehydrogenase [decarboxylating], mitochondrial (GLDC, P23378); Glycerate kinase (GLYCTK, Q8IVS8); Cystathionine gamma-lyase (CTH, P32929); Glycine--tRNA ligase (GARS1, P41250); Phosphoserine phosphatase (PSPH, P78330); Serine--tRNA ligase, cytoplasmic (SARS1, P49591); 2-amino-3-ketobutyrate coenzyme A ligase, mitochondrial (GCAT, O75600); Dihydrolipoyl dehydrogenase, mitochondrial (DLD, P09622); Dimethylglycine dehydrogenase, mitochondrial (DMGDH, Q9UI17); Aldehyde dehydrogenase, mitochondrial (ALDH2, P05091); 5-aminolevulinate synthase, nonspecific, mitochondrial (ALAS1, P13196); Glycine amidinotransferase, mitochondrial (GATM, P50440); D-3-phosphoglycerate dehydrogenase (PHGDH, O43175); L-serine dehydratase/L-threonine deaminase (SDS, P20132); Guanidinoacetate N-methyltransferase (GAMT, Q14353); Aminomethyltransferase, mitochondrial (AMT, P48728); Serine hydroxymethyltransferase, cytosolic (SHMT1, P34896); Sarcosine dehydrogenase, mitochondrial (SARDH, Q9UL12); Serine hydroxymethyltransferase, mitochondrial (SHMT2, P34897); Serine--pyruvate aminotransferase (AGXT, P21549)

Metabolites
(R)-lipoic acid; 2-Ketobutyric acid; 3-Phosphoglyceric acid; 5,10-Methylene-THF; 5-Aminolevulinic acid; 8-[(Aminomethyl)sulfanyl]-6-sulfanyloctanoic acid; Acetyl-CoA; Adenosine diphosphate; Adenosine monophosphate; Adenosine triphosphate; Aminoacetone; Ammonia; Carbon dioxide; Coenzyme A; Creatine; D-Serine; Dihydrolipoate; Dimethylglycine; Formaldehyde; Glyceric acid; Glycine; Glyoxylic acid; Guanidoacetic acid; Homocysteine; Hydrogen peroxide; Hydroxypyruvic acid; L-2-Amino-3-oxobutanoic acid; L-Alanine; L-Arginine; L-Cystathionine; L-Cysteine; L-Glutamic acid; L-Methionine; L-Serine; NAD; NADH; Orotidylic acid; Oxoglutaric acid; Oxygen; Phosphate; Phosphohydroxypyruvic acid; Phosphoserine; Pyrophosphate; Pyruvaldehyde; Pyruvic acid; S-Adenosylhomocysteine; S-Adenosylmethionine; Sarcosine; Succinyl-CoA; Tetrahydrofolic acid; Water; Betaine

Steps
1. Betaine + Homocysteine => Dimethylglycine + L-Methionine; in Cytosol
2. Water + Dimethylglycine => Sarcosine + Formaldehyde; enzyme: Dimethylglycine dehydrogenase, mitochondrial (DMGDH); EC 1.5.8.4; in Mitochondrion
3. Water + Sarcosine => Glycine + Formaldehyde; enzyme: Sarcosine dehydrogenase, mitochondrial (SARDH); EC 1.5.8.3; in Mitochondrial Matrix
4. Acetyl-CoA + Glycine => Coenzyme A + L-2-Amino-3-oxobutanoic acid; enzyme: 2-amino-3-ketobutyrate coenzyme A ligase, mitochondrial (GCAT); EC 2.3.1.29; in Mitochondrial Matrix
5. L-2-Amino-3-oxobutanoic acid => Carbon dioxide + Aminoacetone; in Mitochondrial Inner Membrane
6. Oxygen + Water + Aminoacetone => Ammonia + Hydrogen peroxide + Pyruvaldehyde; enzyme: Amine oxidase [flavin-containing] A (MAOA); EC 1.4.3.4; in Mitochondrial Outer Membrane
7. NAD + Pyruvaldehyde => Water + Pyruvic acid + NADH; enzyme: Aldehyde dehydrogenase, mitochondrial (ALDH2); EC 1.2.1.3; in Mitochondrial Matrix
8. Glycine + Pyruvic acid <=> L-Alanine + Glyoxylic acid; enzyme: Serine--pyruvate aminotransferase (AGXT); in Mitochondrion
9. Succinyl-CoA + Glycine => Coenzyme A + 5-Aminolevulinic acid; enzyme: 5-aminolevulinate synthase, nonspecific, mitochondrial (ALAS1); EC 2.3.1.37; in Mitochondrion
10. Glycine + L-Arginine <=> Orotidylic acid + Guanidoacetic acid; enzyme: Glycine amidinotransferase, mitochondrial (GATM); EC 2.1.4.1; in Mitochondrion
11. S-Adenosylhomocysteine + Guanidoacetic acid => Creatine + S-Adenosylmethionine; enzyme: Guanidinoacetate N-methyltransferase (GAMT); EC 2.1.1.2; in Cytosol
12. Glycine + Glycyl-tRNA + Adenosine triphosphate => Adenosine monophosphate + Glycyl-tRNA(Gly) + Pyrophosphate; enzyme: Glycine--tRNA ligase (GARS1); EC 6.1.1.14; in Cytoplasm
13. S-Adenosylhomocysteine + Sarcosine <=> Glycine + S-Adenosylmethionine; enzyme: Glycine N-methyltransferase (GNMT); EC 2.1.1.20; in Cytosol
14. Adenosine triphosphate + Glyceric acid <=> Adenosine diphosphate + 3-Phosphoglyceric acid; enzyme: Glycerate kinase (GLYCTK); EC 2.7.1.31; in Cytosol
15. NAD + 3-Phosphoglyceric acid <=> NADH + Phosphohydroxypyruvic acid; enzyme: D-3-phosphoglycerate dehydrogenase (PHGDH); EC 1.1.1.95; in Cytosol
16. Phosphohydroxypyruvic acid + L-Glutamic acid <=> Oxoglutaric acid + Phosphoserine; enzyme: Phosphoserine aminotransferase (PSAT1); EC 2.6.1.52; in Cytosol
17. Phosphoserine + Water => Phosphate + L-Serine; enzyme: Phosphoserine phosphatase (PSPH); EC 3.1.3.3; in Cytosol
18. L-Serine + Homocysteine => Water + L-Cystathionine; in Cytosol
19. L-Cystathionine + Water => L-Cysteine + Ammonia + 2-Ketobutyric acid; enzyme: Cystathionine gamma-lyase (CTH); EC 4.4.1.1; in Cytosol
20. L-Serine + Pyruvic acid <=> Hydroxypyruvic acid + L-Alanine; enzyme: Serine--pyruvate aminotransferase (AGXT); in Mitochondrion
21. L-Serine => D-Serine; enzyme: Serine racemase (SRR); in Cytosol
22. Adenosine triphosphate + L-Serine + L-Seryl-tRNA => Adenosine monophosphate + L-Seryl-tRNA(Ser) + Pyrophosphate; enzyme: Serine--tRNA ligase, cytoplasmic (SARS1); EC 6.1.1.11; in Cytoplasm
23. L-Serine <=> Ammonia + Pyruvic acid; enzyme: L-serine dehydratase/L-threonine deaminase (SDS); in Cytosol
24. Tetrahydrofolic acid + L-Serine <=> Glycine + 5,10-Methylene-THF + Water; enzyme: Serine hydroxymethyltransferase, cytosolic (SHMT1); EC 2.1.2.1; in Cytosol
25. 5,10-Methylene-THF + Glycine + Water <=> L-Serine + Tetrahydrofolic acid; enzyme: Serine hydroxymethyltransferase, mitochondrial (SHMT2); EC 2.1.2.1; in Mitochondrial Matrix
26. 8-[(Aminomethyl)sulfanyl]-6-sulfanyloctanoic acid + Tetrahydrofolic acid => Ammonia + Dihydrolipoate + 5,10-Methylene-THF; enzyme: Aminomethyltransferase, mitochondrial (AMT); EC 2.1.2.10; in Mitochondrion
27. NAD + Dihydrolipoate => (R)-lipoic acid + NADH; enzyme: Dihydrolipoyl dehydrogenase, mitochondrial (DLD); EC 1.8.1.4; in Mitochondrion
28. (R)-lipoic acid + Glycine => Carbon dioxide + 8-[(Aminomethyl)sulfanyl]-6-sulfanyloctanoic acid; enzyme: Glycine dehydrogenase [decarboxylating], mitochondrial (GLDC); EC 1.4.4.2; in Mitochondrion

Linked pathways
Gluconeogenesis (SMP0000128) via 3-Phosphoglyceric acid; Sphingolipid Metabolism (SMP0000034) via L-Serine; Glycolysis (SMP0000040) via 3-Phosphoglyceric acid; Pyruvate Metabolism (SMP0000060) via Pyruvic acid; Cysteine Metabolism (SMP0000013) via L-Cysteine

References
PMID 5936868, PMID 9323574, PMID 5504071, PMID 2420598, PMID 3418353, PMID 3387449, PMID 1886775, PMID 8561277, PMID 3582651, PMID 3562250, PMID 10712613